One subsystem of Oliveira2022 - GSM Model of the Xylella fastidiosa’s_iMS508 (BioModels MODEL2205020002), a genome-scale metabolic model of Xylella fastidiosa: 34 reactions and 25 genes.

- NADP+ + L-Aspartate 4-semialdehyde + Orthophosphate <=> NADPH + H+ + 4-Phospho-L-aspartate in the cytoplasmic. L-Aspartate4-semialdehyde+Orthophosphate+NADP+<=>4-Phospho-L-aspartate+NADPH+H+ (EC 1.2.1.11), encoded by asd [B9J09_RS07910].
- (2R)-3-Sulfolactate + NAD+ <=> 3-Sulfopyruvate + NADH + H+ in the cytoplasmic. (2R)-3-Sulfolactate+NAD+<=>3-Sulfopyruvate+NADH+H+ (EC 1.1.1.37, 1.1.1.337), encoded by B9J09_RS08665.
- NADPH + L-Aspartate 4-semialdehyde + H+ => L-Homoserine + NADP+ in the cytoplasmic. L-Aspartate4-semialdehyde+NADPH+H+=>L-Homoserine+NADP+ (EC 1.1.1.3), encoded by B9J09_RS03795.
- L-Homoserine + Acetyl-CoA <=> CoA + O-Acetyl-L-homoserine in the cytoplasmic. Acetyl-CoA+L-Homoserine<=>CoA+O-Acetyl-L-homoserine (EC 2.3.1.31), encoded by B9J09_RS02720.
- L-Cysteine + O-Acetyl-L-homoserine => L-Cystathionine + Acetate in the cytoplasmic. O-Acetyl-L-homoserine+L-Cysteine=>L-Cystathionine+Acetate (EC 2.5.1.48), encoded by B9J09_RS10185.
- L-Homoserine + Succinyl-CoA <=> CoA + O-Succinyl-L-homoserine in the cytoplasmic. Succinyl-CoA+L-Homoserine<=>CoA+O-Succinyl-L-homoserine (EC 2.3.1.46), encoded by B9J09_RS02720 or B9J09_RS10190.
- L-Cysteine + O-Succinyl-L-homoserine => L-Cystathionine + Succinate in the cytoplasmic. O-Succinyl-L-homoserine+L-Cysteine=>L-Cystathionine+Succinate (EC 2.5.1.48), encoded by B9J09_RS10185.
- O-Succinyl-L-homoserine + H2O => 2-Oxobutanoate + Succinate + Ammonia in the cytoplasmic. O-Succinyl-L-homoserine+H2O=>2-Oxobutanoate+Succinate+Ammonia (EC 2.5.1.48), encoded by B9J09_RS10185.
- (S)-2-Aminobutanoate + 2-Oxoglutarate <=> 2-Oxobutanoate + L-Glutamate in the cytoplasmic. (S)-2-Aminobutanoate+2-Oxoglutarate<=>2-Oxobutanoate+L-Glutamate (EC 2.6.1.42), encoded by B9J09_RS04695.
- ATP + (S)-2-Aminobutanoate + L-Glutamate <=> ADP + Orthophosphate + gamma-L-Glutamyl-L-2-aminobutyrate in the cytoplasmic. ATP+L-Glutamate+(S)-2-Aminobutanoate<=>ADP+Orthophosphate+gamma-L-Glutamyl-L-2-aminobutyrate (EC 6.3.2.2), encoded by B9J09_RS07660.
- Glycine + ATP + gamma-L-Glutamyl-L-2-aminobutyrate <=> ADP + Orthophosphate + Ophthalmate in the cytoplasmic. ATP+gamma-L-Glutamyl-L-2-aminobutyrate+Glycine<=>ADP+Orthophosphate+Ophthalmate (EC 6.3.2.3), encoded by B9J09_RS04890.
- L-Glutamate + 4-Methylthio-2-oxobutanoic acid <=> L-Methionine + 2-Oxoglutarate in the cytoplasmic. 4-Methylthio-2-oxobutanoicacid+L-Glutamate<=>L-Methionine+2-Oxoglutarate (EC 2.6.1.88), encoded by B9J09_RS02775.
- L-Methionine + ATP + H2O => Diphosphate + S-Adenosyl-L-methionine + Orthophosphate in the cytoplasmic. ATP+L-Methionine+H2O=>Orthophosphate+Diphosphate+S-Adenosyl-L-methionine (EC 2.5.1.6), encoded by metK [B9J09_RS01710].
- S-Adenosyl-L-methionine + H+ => CO2 + S-Adenosylmethioninamine in the cytoplasmic. S-Adenosyl-L-methionine+H+=>S-Adenosylmethioninamine+CO2 (EC 4.1.1.50), encoded by speD [B9J09_RS07150].
- Spermidine + S-Adenosylmethioninamine => Spermine + 5\'-Methylthioadenosine + H+ in the cytoplasmic. S-Adenosylmethioninamine+Spermidine=>5'-Methylthioadenosine+Spermine+H+ (EC 2.5.1.22), no gene assigned.
- H2O + 5\'-Methylthioadenosine <=> Ammonia + 5\'-S-Methyl-5\'-thioinosine in the cytoplasmic. 5'-Methylthioadenosine+H2O<=>5'-S-Methyl-5'-thioinosine+Ammonia (EC 3.5.4.31), encoded by B9J09_RS02690.
- Orthophosphate + 5\'-S-Methyl-5\'-thioinosine <=> Hypoxanthine + S-Methyl-5-thio-D-ribose 1-phosphate in the cytoplasmic. 5'-S-Methyl-5'-thioinosine+Orthophosphate<=>Hypoxanthine+S-Methyl-5-thio-D-ribose1-phosphate (EC 2.4.2.44), encoded by B9J09_RS03250.
- S-Methyl-5-thio-D-ribose 1-phosphate <=> S-Methyl-5-thio-D-ribulose 1-phosphate in the cytoplasmic. S-Methyl-5-thio-D-ribose1-phosphate<=>S-Methyl-5-thio-D-ribulose1-phosphate (EC 5.3.1.23), encoded by B9J09_RS10885.
- S-Methyl-5-thio-D-ribulose 1-phosphate => 2,3-Diketo-5-methylthiopentyl-1-phosphate + H2O in the cytoplasmic. S-Methyl-5-thio-D-ribulose1-phosphate=>2,3-Diketo-5-methylthiopentyl-1-phosphate+H2O (EC 4.2.1.109), encoded by B9J09_RS03870.
- 2,3-Diketo-5-methylthiopentyl-1-phosphate + H2O => 1,2-Dihydroxy-5-(methylthio)pent-1-en-3-one + Orthophosphate in the cytoplasmic. 2,3-Diketo-5-methylthiopentyl-1-phosphate+H2O=>1,2-Dihydroxy-5-(methylthio)pent-1-en-3-one+Orthophosphate (EC 3.1.3.77), encoded by mtnC [B9J09_RS03860].
- Oxygen + 1,2-Dihydroxy-5-(methylthio)pent-1-en-3-one => 4-Methylthio-2-oxobutanoic acid + Formate in the cytoplasmic. 1,2-Dihydroxy-5-(methylthio)pent-1-en-3-one+Oxygen=>4-Methylthio-2-oxobutanoicacid+Formate (EC 1.13.11.54), encoded by B9J09_RS03865.
- L-Glutamate + 4-Methylthio-2-oxobutanoic acid => L-Methionine + 2-Oxoglutarate in the cytoplasmic. 4-Methylthio-2-oxobutanoicacid+L-Glutamate=>L-Methionine+2-Oxoglutarate (EC 2.6.1.57, 2.6.1.5), encoded by B9J09_RS00150.
- L-Methionine + Thioredoxin disulfide + H2O => L-Methionine S-oxide + Thioredoxin in the cytoplasmic. L-Methionine+Thioredoxindisulfide+H2O=>L-MethionineS-oxide+Thioredoxin (EC 1.8.4.13, 1.8.4.14), encoded by B9J09_RS08580.
- Oxygen + 1,2-Dihydroxy-5-(methylthio)pent-1-en-3-one => CO + 3-(Methylthio)propanoate + Formate in the cytoplasmic. 1,2-Dihydroxy-5-(methylthio)pent-1-en-3-one+Oxygen=>3-(Methylthio)propanoate+Formate+CO (EC 1.13.11.53), encoded by B9J09_RS03865.
- 2,3-Diketo-5-methylthiopentyl-1-phosphate <=> 2-Hydroxy-3-keto-5-methylthiopentenyl-1-phosphate in the cytoplasmic. 2,3-Diketo-5-methylthiopentyl-1-phosphate<=>2-Hydroxy-3-keto-5-methylthiopentenyl-1-phosphate (EC 5.3.2.5, 3.1.3.77), encoded by mtnC [B9J09_RS03860].
- 2-Hydroxy-3-keto-5-methylthiopentenyl-1-phosphate + H2O => 1,2-Dihydroxy-5-(methylthio)pent-1-en-3-one + Orthophosphate in the cytoplasmic. 2-Hydroxy-3-keto-5-methylthiopentenyl-1-phosphate+H2O=>1,2-Dihydroxy-5-(methylthio)pent-1-en-3-one+Orthophosphate (EC 3.1.3.87, 3.1.3.77), encoded by mtnC [B9J09_RS03860].
- Putrescine + S-Adenosylmethioninamine => Spermidine + 5\'-Methylthioadenosine + H+ in the cytoplasmic. S-Adenosylmethioninamine+Putrescine=>5'-Methylthioadenosine+Spermidine+H+ (EC 2.5.1.16), encoded by speE [B9J09_RS00610].
- O-Succinyl-L-homoserine + Hydrogen sulfide => Succinate + L-Homocysteine in the cytoplasmic. O-Succinyl-L-homoserine+Hydrogensulfide=>L-Homocysteine+Succinate (EC 2.5.1.48), encoded by B9J09_RS10185.
- L-Homocysteine + 5-Methyltetrahydrofolate => L-Methionine + Tetrahydrofolate in the cytoplasmic. 5-Methyltetrahydrofolate+L-Homocysteine<=>Tetrahydrofolate+L-Methionine (EC 2.1.1.14), encoded by B9J09_RS03600.
- H2O + S-Adenosyl-L-homocysteine <=> Adenosine + L-Homocysteine in the cytoplasmic. S-Adenosyl-L-homocysteine+H2O<=>Adenosine+L-Homocysteine (EC 3.3.1.1), encoded by B9J09_RS09460.
- L-Serine + L-Homocysteine => L-Cystathionine + H2O in the cytoplasmic. L-Serine+L-Homocysteine=>L-Cystathionine+H2O (EC 4.2.1.22), encoded by B9J09_RS02385.
- L-Aspartate 4-semialdehyde + NADH + H+ => L-Homoserine + NAD+ in the cytoplasmic. L-Aspartate4-semialdehyde+NADH+H+=>L-Homoserine+NAD+ (EC 1.1.1.3), encoded by B9J09_RS03795.
- L-Serine => Dehydroalanine + H2O in the cytoplasmic. L-Serine=>Dehydroalanine+H2O (EC 4.3.1.17), encoded by B9J09_RS06075.
- L-Aspartate + ATP => ADP + 4-Phospho-L-aspartate in the cytoplasmic. ATP+L-Aspartate=>ADP+4-Phospho-L-aspartate (EC 2.7.2.4), encoded by B9J09_RS03795.

Subsystem: Cysteine and methionine metabolism